Roles of HOPX in various types of tumors and its mechanisms of action in lung cancer cells
Beyond Tumor Suppression: The Multifaceted Functions of HOPX in Tissue Differentiation, Metabolism, and Immunity. Fabian Munzert, et al. Cells. 2025 Nov;14(21). PMC12608687, F2

The roles of HOPX in various types of tumors and its mechanisms of action in lung cancer cells. (A) The tumor-suppressive function (highlighted in blue) and the oncogenic function (highlighted in red) of HOPX in tumors. The association between HOPX and clinical sensitivity to anticancer drugs in SKCM and lung cancer is indicated. The mechanisms of action of HOPX in (B) lung squamous cell carcinoma (SCC) cells and (C) lung adenocarcinoma cells. HOPX inhibited SCC cell proliferation by increasing Ras-induced cellular senescence, inactivating the AKT pathway, and enhancing the p53/p21 activity. HOPX interacting with GATA6 inhibits the ADC cell metastasis and promotes alveolar type II (AT2) cell differentiation, accompanied by downregulation of metastasis-associated genes and upregulation of lung differentiation-associated genes. GBM: glioblastoma multiforme; CRC: colorectal cancer; SKCM: skin cutaneous melanoma; ESCC: esophageal squamous cell carcinoma; NPC: nasopharyngeal carcinoma; HCC: hepatocellular carcinoma; AML: acute myeloid leukemia; MEK: mitogen-activated protein kinase kinase; EGFR-TKI: epidermal growth factor receptor (EGFR)–tyrosine kinase inhibitor; ADC: adenocarcinoma

Text mining of the figure suggests these Homo sapiens genes: HOPX, HDAC2, SRF, GATA6, SRC, PLAU, EREG, SFTPD, PGC
